EC 3.4.23.B24: signal peptide peptidase (BRENDA) (part 2 of 2)
Reaction: intramembrane cleavage of signal peptides

Ran, Y.; Ladd, G.Z.; Ceballos-Diaz, C.; Jung, J.I.; Greenbaum, D.; Felsenstein, K.M.; Golde, T.E. Differential inhibition of signal peptide peptidase family members by established gamma-secretase inhibitors (2015), PLoS ONE, 10, e0128619 .
Organisms: Homo sapiens, Mus musculus, Plasmodium sp.
Names used: hSPP [Homo sapiens, Plasmodium sp.]; signal peptide peptidase like 2a [Mus musculus]; SPP [Homo sapiens, Plasmodium sp.]; SPPL [Mus musculus]; SPPL2a [Mus musculus]; SPPL2b [Mus musculus]

Pinter, N.; Hach, C.A.; Hampel, M.; Rekhter, D.; Zienkiewicz, K.; Feussner, I.; Poehlein, A.; Daniel, R.; Finkernagel, F.; Heimel, K. Signal peptide peptidase activity connects the unfolded protein response to plant defense suppression by Ustilago maydis (2019), PLoS Pathog., 15, e1007734 .
Organisms: Ustilago maydis, Ustilago maydis 521, Ustilago maydis FGSC 9021
Protein: UMAG_02729 (A0A0D1E4M7) [Ustilago maydis, Ustilago maydis 521, Ustilago maydis FGSC 9021]
Function: malfunction (loss of virulence is connected to the catalytic activity of Spp1 to interfere with plant defense responses. Endoplasmic reticulum stress resistance of UPR core gene deletion mutants. DELTAspp1 strains do not show increased expression of fungal UPR marker genes in planta. DELTAspp1 strains are not impaired in H2O2 resistance) [Ustilago maydis]; metabolism (gene spp1, encoding the signal peptide peptidase, belongs to the unfolded protein response (UPR) core genes identified under stringent filtering criteria and expression of spp1 is strongly induced in planta. Activation of the UPR is connected to the control of fungal proliferation through direct protein-protein interactions between the UPR regulator Cib1 and the developmental regulator Clp1. This interaction leads to functional modification of Cib1 and modulation of UPR gene expression to adapt the UPR for long-term activity in the plant. The virulence specific function of Spp1 does not involve pathways previously known to be associated with Spp1-like proteins or plant defense suppression) [Ustilago maydis]; physiological function (signal peptide peptidase activity connects the unfolded protein response (UPR) to plant defense suppression by Ustilago maydis. The corn smut fungus Ustilago maydis requires the unfolded protein response to maintain homeostasis of the endoplasmic reticulum during the biotrophic interaction with its host plant Zea mays. The signal peptide peptidase Spp1 is a key factor that is required for establishing a compatible biotrophic interaction between Ustilago maydis and its host plant maize. Spp1 is dispensable for endoplasmic reticulum stress resistance and vegetative growth but its catalytic activity is required to interfere with the plant defense, revealing a virulence specific function for signal peptide peptidases in a biotrophic fungal/plant interaction. The UPR-regulated signal peptide peptidase Spp1 is dispensable for vegetative growth or filament formation, but is of crucial importance to establish a compatible biotrophic interaction and cause disease) [Ustilago maydis]
Expression: up-regulated (spp1 belongs to the unfolded protein response (UPR) core genes identified under stringent filtering criteria and expression of spp1 is strongly induced in planta. Activation of the UPR is connected to the control of fungal proliferation through direct protein-protein interactions between the UPR regulator Cib1 and the developmental regulator Clp1. This interaction leads to functional modification of Cib1 and modulation of UPR gene expression to adapt the UPR for long-term activity in the plant) [Ustilago maydis]
Localisation: endoplasmic reticulum membrane (Spp1 displays the characteristic SPP domain structure with 9 predicted trans membrane (TM) domains) [Ustilago maydis]
Source tissue: plant infection studies using the Zea mays cultivar Early Golden Bantam [Ustilago maydis]
Variants: generation of DELTAspp1 strains. DELTAspp1 strains do not show increased expression of fungal UPR marker genes in planta. DELTAspp1 strains are not impaired in H2O2 resistance [Ustilago maydis]
Cloning: gene spp1 or UMAG_02729, phylogenetic tree, quantitative RT-PCR enzyme expression analysis [Ustilago maydis]
Names used: SPP1 [Ustilago maydis]; UMAG_02729 [Ustilago maydis]

Yang, J.; Zhai, N.; Chen, Y.; Wang, L.; Chen, R.; Pan, H. A signal peptide peptidase is required for ER-symbiosome proximal association and protein secretion (2023), Nat. Commun., 14, 4355.
Organisms: Medicago truncatula
Protein: A0A396JNX3
Function: physiological function (mutation of gene Bid1 leads to white, round and small nodules of Medicago truncatula strains. Nodule cells are smaller, symbiosomes are undifferentiated and less orderly arrayed than in wild-type. In Bid1 mutant cells, rhizobia within symbiosomes fail to differentiate and expression levels of several key rhizobial genes are altered in the nodules. Upon expression in in Nicotiana benthamiana leaves. GFP-BID1 fusion protein has an ER web-like distribution pattern and colocalizes with ER markers)
Localisation: endoplasmic reticulum; membrane
Names used: Bid1